Relations of Homo sapiens UBL3 in Comparative Toxicogenomics Database, through Pathway Commons
Gene-to-gene relations here were derived automatically, often by joining two papers through a shared chemical. They need not mean that one gene acts on the other.

UBL3 has its expression controlled by NOG [PMID 27188386].
UBL3 is affected by CGP 52608 [PMID 28238834]; Lactic Acid [PMID 30851411]; Selenium [PMID 19244175]; Silver [PMID 26014281]; Vitamin E [PMID 19244175]; aflatoxin B1 [PMID 22100608, 27153756]; all-trans-retinoic acid [PMID 33167477]; bis(2-ethylhexyl) phthalate [PMID 31163220]; bisphenol A [PMID 31601247]; cadmium atom [PMID 35301059]; cisplatin [PMID 27392435]; cobalt dichloride [PMID 19376846]; copper(II) sulfate [PMID 19549813]; cyclosporin A [PMID 25562108]; cytarabine [PMID 19194470]; dicrotophos [PMID 28302478]; dorsomorphin [PMID 27188386]; lead(0) [PMID 28903495]; nickel sulfate [PMID 22714537]; perfluorooctane-1-sulfonic acid [PMID 27153767]; quercetin [PMID 21632981]; temozolomide [PMID 31758290]; trichostatin A [PMID 24935251, 26272509, 27188386]; urethane [PMID 28818685]; valproic acid [PMID 23179753, 24383497, 25979313, 26272509, 27188386, 29154799].
UBL3 is in a complex with RORA.